A biochemical reaction

## Equation
CDP-ribitol + 4-O-[(2R)-1-Glycerophospho]-N-acetyl-beta-D-mannosaminyl-(1->4)-N-acetyl-alpha-D-glucosaminyl-diphospho-ditrans,octacis-undecaprenol <=> CMP + 4-O-[1-D-Ribitylphospho-(2R)-1-glycerophospho]-N-acetyl-beta-D-mannosaminyl-(1->4)-N-acetyl-alpha-D-glucosaminyl-diphospho-ditrans,octacis-undecaprenol

## Compounds
- CMP (C00055, C9H14N3O8P)
- CDP-ribitol (C00789, C14H25N3O15P2)
- 4-O-[(2R)-1-Glycerophospho]-N-acetyl-beta-D-mannosaminyl-(1->4)-N-acetyl-alpha-D-glucosaminyl-diphospho-ditrans,octacis-undecaprenol (C21464, C74H125N2O22P3)
- 4-O-[1-D-Ribitylphospho-(2R)-1-glycerophospho]-N-acetyl-beta-D-mannosaminyl-(1->4)-N-acetyl-alpha-D-glucosaminyl-diphospho-ditrans,octacis-undecaprenol (C21503, C79H136N2O29P4)

This reaction is CDP-ribitol:4-O-[(2R)-1-glycerophospho]-N-acetyl-beta-D-mannosaminyl-(1->4)-N-acetyl-alpha-D-glucosaminyl-diphospho-ditrans,octacis-undecaprenol ribitylphosphotransferase.
KEGG reaction R11613

## Enzymes
- teichoic acid ribitol-phosphate primase (EC 2.7.8.46)

## Orthologs
- teichoic acid ribitol-phosphate primase (tarK, K21592)

## Comment
- Same as: R12864

## Cross-references
- RHEA: 50915
